Dimethylallyl diphosphate biosynthesis in Aspergillus fumigatus (strain ATCC MYA-4609 / CBS 101355 / FGSC A1100 / Af293) (Neosartorya fumigata)

Class: Isoprenoid biosynthesis

Sub-pathway: dimethylallyl diphosphate from isopentenyl diphosphate
Step 1 of 1: Isopentenyl-diphosphate delta-isomerase idi1, gene idi1, UniProt Q4WM52, EC 5.3.3.2
  isopentenyl diphosphate => dimethylallyl diphosphate [RHEA:23284] PMID:16110826
  Cofactors: Mg(2+)
  Function: Isopentenyl-diphosphate delta-isomerase; part of the second module of ergosterol biosynthesis pathway that includes the middle steps of the pathway (By similarity). Idi1 catalyzes the 1,3-allylic rearrangement of isopentenyl (IPP) to its highly electrophilic allylic isomer, dimethylallyl diphosphate (DMAPP) (By similarity). The second module is carried out in the vacuole and involves the formation of farnesyl diphosphate, which is also an important intermediate in the biosynthesis of ubiquinone, dolichol, heme and prenylated proteins. Activity by the mevalonate kinase erg12 (AFUA_4G07780) first converts mevalonate into 5-phosphomevalonate. 5-phosphomevalonate is then further converted to 5-diphosphomevalonate by the phosphomevalonate kinase erg8 (AFUA_5G10680). The diphosphomevalonate decarboxylase mvd1 (AFUA_4G07130) then produces isopentenyl diphosphate. The isopentenyl-diphosphate delta-isomerase idi1 (AFUA_6G11160) then catalyzes the 1,3-allylic rearrangement of the homoallylic substrate isopentenyl (IPP) to its highly electrophilic allylic isomer, dimethylallyl diphosphate (DMAPP). Finally the farnesyl diphosphate synthase erg20 (AFUA_5G02450) catalyzes the sequential condensation of isopentenyl pyrophosphate with dimethylallyl pyrophosphate, and then with the resultant geranylpyrophosphate to the ultimate product farnesyl pyrophosphate (Probable) (PubMed:16110826, PubMed:22106303).
  Evidence for the pathway: curator inference (PMID:16110826)
